myristoyl-D-asparaginyl-butan-2-aminyl-malonyl-1-aminocyclopropane-1-carboxyl-acetyl-glycyl-[ClbJ non-ribosomal peptide synthase] (cpd48645) in ModelSEED biochemistry

formula C47H79N8O16PR2S, charge 0; SMILES *[NH2+][C@@H](COP(=O)([O-])OCC(C)(C)[C@@H](O)C(=O)NCCC(=O)NCCSC(=O)CNC(=O)CC(=O)C1(NC(=O)CC(=O)CC[C@H](C)NC(=O)[C@@H](CC(N)=O)NC(=O)CCCCCCCCCCCCC)CC1)C(*)=O

MetaCyc C14-N-but-mal-Cyclo-Ac-G-ClbJ-NRPS

Formed in:
- myristoyl-D-asparaginyl-butan-2-aminyl-malonyl-1-aminocyclopropane-1-carboxyl-acetyl-[ClbI polyketide synthase] + glycyl-[ClbJ non-ribosomal peptide synthase] <=> H+ + myristoyl-D-asparaginyl-butan-2-aminyl-malonyl-1-aminocyclopropane-1-carboxyl-acetyl-glycyl-[ClbJ non-ribosomal peptide synthase] + a holo [ClbI polyketide synthase] (rxn57758)
Consumed in:
- H2O + myristoyl-D-asparaginyl-butan-2-aminyl-malonyl-1-aminocyclopropane-1-carboxyl-acetyl-glycyl-[ClbJ non-ribosomal peptide synthase] <=> H+ + myristoyl-D-asparaginyl-butan-2-aminyl-malonyl-1-aminocyclopropane-1-carboxyl-acetyl-glycine + a holo [ClbJ non-ribosomal peptide synthase] (rxn57416)
- myristoyl-D-asparaginyl-butan-2-aminyl-malonyl-1-aminocyclopropane-1-carboxyl-acetyl-glycyl-[ClbJ non-ribosomal peptide synthase] + L-cysteinyl-[ClbJ non-ribosomal peptide synthase] <=> H2O + H+ + myristoyl-D-asparaginyl-butan-2-aminyl-malonyl-1-aminocyclopropane-1-carboxyl-acetyl-aminomethyl-4,5-dihydro-1,3-thiazole-4-carboxyl-[ClbJ non-ribosomal peptide synthase] + a holo [ClbJ non-ribosomal peptide synthase] (rxn58036)